EC 1.14.14.80: long-chain fatty acid omega-monooxygenase (BRENDA) (part 2 of 2)

Protein in Rattus norvegicus: Cyp4a10 (P08516), Cyp4a2 (P20816), Cyp4a14 (P20817), Cyp4a12 (P24464) [Hoch 2000]; studied in [Gatica 2007]
Substrates and products in Rattus norvegicus: arachidonic acid + [reduced NADPH-hemoprotein reductase] + O2 -> 20-hydroxyarachidonic acid + [oxidized NADPH-hemoprotein reductase] + H2O [Hoch 2000]; arachidonic acid + [reduced NADPH-hemoprotein reductase] + O2 -> 20-hydroxyarachidonic acid + [oxidized NADPH-hemoprotein reductase] + H2O (regioselectivity of omega:omega-1 hydroxylation is 2.4:1) [Hoch 2000]; arachidonic acid + [reduced NADPH-hemoprotein reductase] + O2 -> 20-hydroxyarachidonic acid + [oxidized NADPH-hemoprotein reductase] + H2O (regioselectivity of omega:omega-1 hydroxylation is 2:1) [Hoch 2000]; arachidonic acid + [reduced NADPH-hemoprotein reductase] + O2 -> 20-hydroxyarachidonic acid + [oxidized NADPH-hemoprotein reductase] + H2O (regioselectivity of omega:omega-1 hydroxylation is 6:1) [Hoch 2000]; lauric acid + [reduced NADPH-hemoprotein reductase] + O2 -> 12-hydroxylauric acid + [oxidized NADPH-hemoprotein reductase] + H2O (regioselectivity of omega:omega-1 hydroxylation is 2.5:1) [Hoch 2000]; lauric acid + [reduced NADPH-hemoprotein reductase] + O2 -> 12-hydroxylauric acid + [oxidized NADPH-hemoprotein reductase] + H2O (regioselectivity of omega:omega-1 hydroxylation is 3:1) [Hoch 2000]; lauric acid + [reduced NADPH-hemoprotein reductase] + O2 -> 12-hydroxylauric acid + [oxidized NADPH-hemoprotein reductase] + H2O (regioselectivity of omega:omega-1 hydroxylation is 40:1) [Hoch 2000]; lauric acid + [reduced NADPH-hemoprotein reductase] + O2 -> 12-hydroxylauric acid + [oxidized NADPH-hemoprotein reductase] + H2O (regioselectivity of omega:omega-1 hydroxylation is 6:1) [Hoch 2000]; myristic acid + [reduced NADPH-hemoprotein reductase] + O2 -> 14-hydroxymyristic acid + [oxidized NADPH-hemoprotein reductase] + H2O (regioselectivity of omega:omega-1 hydroxylation is 1.2:1) [Hoch 2000]; myristic acid + [reduced NADPH-hemoprotein reductase] + O2 -> 14-hydroxymyristic acid + [oxidized NADPH-hemoprotein reductase] + H2O (regioselectivity of omega:omega-1 hydroxylation is 1.6:1) [Hoch 2000]; myristic acid + [reduced NADPH-hemoprotein reductase] + O2 -> 14-hydroxymyristic acid + [oxidized NADPH-hemoprotein reductase] + H2O (regioselectivity of omega:omega-1 hydroxylation is 3:1) [Hoch 2000]; oleic acid + [reduced NADPH-hemoprotein reductase] + O2 -> 18-hydroxyoleic acid + [oxidized NADPH-hemoprotein reductase] + H2O [Hoch 2000]; palmitic acid + [reduced NADPH-hemoprotein reductase] + O2 -> 16-hydroxypalmitic acid + [oxidized NADPH-hemoprotein reductase] + H2O [Hoch 2000]
Substrates and products in Rattus norvegicus: palmitic acid + [reduced NADPH-hemoprotein reductase] + O2 -> 16-hydroxypalmitic acid + [oxidized NADPH-hemoprotein reductase] + H2O (regioselectivity of omega:omega-1 hydroxylation is 1.6:1) [Hoch 2000]; palmitic acid + [reduced NADPH-hemoprotein reductase] + O2 -> 16-hydroxypalmitic acid + [oxidized NADPH-hemoprotein reductase] + H2O (regioselectivity of omega:omega-1 hydroxylation is 1:1) [Hoch 2000]
KM in Rattus norvegicus: 0.003 mM for arachidonic acid (pH 7.4, 37°C) [Hoch 2000]; 0.004 mM for myristic acid (pH 7.4, 37°C) [Hoch 2000]; 0.013 mM for myristic acid (pH 7.4, 37°C) [Hoch 2000]; 0.018 mM for oleic acid (pH 7.4, 37°C) [Hoch 2000]; 0.019 mM for arachidonic acid (pH 7.4, 37°C) [Hoch 2000]; 0.03 mM for lauric acid (pH 7.4, 37°C) [Hoch 2000]; 0.046 mM for myristic acid (pH 7.4, 37°C) [Hoch 2000]; 0.064 mM for oleic acid (pH 7.4, 37°C) [Hoch 2000]; 0.08 mM for lauric acid (pH 7.4, 37°C) [Hoch 2000]
kcat in Rattus norvegicus: 0.01 s-1 for oleic acid (pH 7.4, 37°C) [Hoch 2000]; 0.02 s-1 for arachidonic acid (pH 7.4, 37°C) [Hoch 2000]; 0.02 s-1 for oleic acid (pH 7.4, 37°C) [Hoch 2000]; 0.03 s-1 for arachidonic acid (pH 7.4, 37°C) [Hoch 2000]; 0.03 s-1 for palmitic acid (pH 7.4, 37°C) [Hoch 2000]; 0.1 s-1 for arachidonic acid (pH 7.4, 37°C) [Hoch 2000]; 0.1 s-1 for palmitic acid (pH 7.4, 37°C) [Hoch 2000]; 0.1 s-1 for myristic acid (pH 7.4, 37°C) [Hoch 2000]; 0.58 s-1 for lauric acid (pH 7.4, 37°C) [Hoch 2000]; 0.67 s-1 for myristic acid (pH 7.4, 37°C) [Hoch 2000]; 1 s-1 for palmitic acid (pH 7.4, 37°C) [Hoch 2000]; 1.17 s-1 for myristic acid (pH 7.4, 37°C) [Hoch 2000]; 1.22 s-1 for lauric acid (pH 7.4, 37°C) [Hoch 2000]; 3.8 s-1 for myristic acid (pH 7.4, 37°C) [Hoch 2000]; 3.8 s-1 for lauric acid (pH 7.4, 37°C) [Hoch 2000]; 10.8 s-1 for lauric acid (pH 7.4, 37°C) [Hoch 2000]
Function in Rattus norvegicus: physiological function (omega-hydroxylated eicosatrienoic acids may serve as endogenous peroxisome proliferator-activated receptor alpha ligands. P450 arachidonic acid monooxygenases such as CYP2C epoxygenase and CYP4A omega-hydroxylase participate in ciprofibrate-induced peroxisomal proliferation and the activation of peroxisome proliferator-activated receptor alpha downstream targets) [Gatica 2007]
Expression in Rattus norvegicus: up-regulated (in ciprofibrate-treated cells, CYP4A expression increases by 1.5- to 1.8fold) [Gatica 2007]
Source tissue in Rattus norvegicus: kidney [Hoch 2000]; hepatocyte (cultured hepatocyte) [Gatica 2007]
Variants in Rattus norvegicus: construction of two complementary chimera between isoforms CYP4A2-CYP4A3 fused at residue 119 (CYP4A2) and 122 (CYP4A3). The chimera in which the first 119 amino acids are from CYP4A2 indicates that the first 120 amino acids control the substrate specificity. The chimera in which the first 122 amino acids are from CYP4A3 is inactive due to a defect in electron transfer to the heme group [Hoch 2000]
Cloning in Rattus norvegicus: expression in Escherichia coli [Hoch 2000]
Application in Rattus norvegicus: medicine (specific inhibition of either the CYP2C epoxygenase or the CYP4A omega-hydroxylase abrogates peroxisomal proliferation induced by the hypolipidemic drug cirpofibrate) [Gatica 2007]
Names used in Rattus norvegicus: CYP4A1 [Hoch 2000]; CYP4A2 [Hoch 2000]; CYP4A3 [Hoch 2000]; CYP4A8 [Hoch 2000]; CYP4A [Gatica 2007]

Protein in Callithrix jacchus: A0A1P8NQJ7 (white-tufted-ear marmoset) [Uehara 2017]
Natural substrates and products in Callithrix jacchus: arachidonic acid + [reduced NADPH-hemoprotein reductase] + O2 -> 20-hydroxyarachidonic acid + [oxidized NADPH-hemoprotein reductase] + H2O [Uehara 2017]; lauric acid + [reduced NADPH-hemoprotein reductase] + O2 -> 12-hydroxylauric acid + [oxidized NADPH-hemoprotein reductase] + H2O [Uehara 2017]; Marmoset CYP4A11 enzyme heterologously expressed in Escherichia coli preferentially catalyzes the omega-hydroxylation of arachidonic acid and lauric acid, similar to enzymes from Macaca fascicularis and Homo sapiens. The lauric acid omega-hydroxylation activity of marmoset CYP4A11 is low compared with those of marmoset liver microsomes [Uehara 2017]
Substrates and products in Callithrix jacchus: the enzyme sequence contains consensus sequences of six substrate recognition sites. Marmoset CYP4A11 enzyme heterologously expressed in Escherichia coli preferentially catalyzes the omega-hydroxylation of arachidonic acid and lauric acid, similar to enzymes from Macaca fascicularis and Homo sapiens. The lauric acid omega-hydroxylation activity of marmoset CYP4A11 is low compared with those of marmoset liver microsomes. CYP4A11 hydroxylates fatty acids at their omega and omega-1 positions [Uehara 2017]
Cofactors in Callithrix jacchus: cytochrome P450 [Uehara 2017]; heme (the enzyme contains one heme-binding domain) [Uehara 2017]; NADPH [Uehara 2017]
Metals and ions in Callithrix jacchus: Fe2+ (in heme) [Uehara 2017]
Localisation in Callithrix jacchus: microsome [Uehara 2017]
Source tissue in Callithrix jacchus: kidney (highest expression level) [Uehara 2017]; liver [Uehara 2017]; expression pattern by real-time RT PCR and immunoblottig. No expression in brains, lungs, and small intestines [Uehara 2017]
Cloning in Callithrix jacchus: gene CYPP4504A11, located on chromosome 7, DNA and amino acid sequence determination and analysis, sequence comparisons and phylogenetic analysis, real-time RT PCR enzyme expression analysis, recombinant expression in Escherichia coli [Uehara 2017]
Names used in Callithrix jacchus: CYP4A11 [Uehara 2017]; Fatty acid omega-hydroxylase [Uehara 2017]; omega-hydroxylase [Uehara 2017]; P450 4A11 [Uehara 2017]

Protein in Starmerella bombicola ATCC 22214: cyp52M1 (B8QHP1), cyp52E3 (B8QHP3), cyp52N1 (B8QHP5) (cyp52M1 (B8QHP1): formerly Candida bombicola; cyp52E3 (B8QHP3): formerly Candida bombicola; cyp52N1 (B8QHP5): formerly Candida bombicola) [Huang 2014b]
Natural substrates and products in Starmerella bombicola ATCC 22214: alpha-linolenic acid + [reduced NADPH-hemoprotein reductase] + O2 -> 18-hydroxylinolenic acid + [oxidized NADPH-hemoprotein reductase] + H2O (low activity) [Huang 2014b]; arachidonic acid + [reduced NADPH-hemoprotein reductase] + O2 -> 20-hydroxyarachidonic acid + [oxidized NADPH-hemoprotein reductase] + H2O [Huang 2014b]; linoleic acid + [reduced NADPH-hemoprotein reductase] + O2 -> 18-hydroxylinoleic acid + [oxidized NADPH-hemoprotein reductase] + H2O [Huang 2014b]; enzyme CYP52M1 oxidizes C16 to C20 fatty acids preferentially. It converts oleic acid (C18:1) more efficiently than stearic acid (C18:0) and linoleic acid (C18:2) and much more effectively than linolenic acid (C18:3). No products are detected when C10 to C12 fatty acids are used as the substrates. CYP52M1 hydroxylates fatty acids at their omega and omega-1 positions. Transformation efficiency of fatty acids into glucolipids by CYP52M1/UGTA1 is much higher than those by CYP52N1/UGTA1 and CYP52E3/UGTA1 in Starmerella bombicola [Huang 2014b]; enzyme CYP52E3 minor omega-hydroxylation activity against myristic acid, palmitic acid, palmitoleic acid, and oleic acid. Transformation efficiency of fatty acids into glucolipids by CYP52M1/UGTA1 is much higher than those by CYP52N1/UGTA1 and CYP52E3/UGTA1 in Starmerella bombicola [Huang 2014b]; enzyme CYP52N1 oxidizes C14 to C20 saturated and unsaturated fatty acids and preferentially oxidizes palmitic acid, oleic acid, and linoleic acid. It only catalyzes omega-hydroxylation of fatty acids. Transformation efficiency of fatty acids into glucolipids by CYP52M1/UGTA1 is much higher than those by CYP52N1/UGTA1 and CYP52E3/UGTA1 in Starmerella bombicola [Huang 2014b]; myristic acid + [reduced NADPH-hemoprotein reductase] + O2 -> 14-hydroxymyristic acid + [oxidized NADPH-hemoprotein reductase] + H2O [Huang 2014b]; oleic acid + [reduced NADPH-hemoprotein reductase] + O2 -> 18-hydroxyoleic acid + [oxidized NADPH-hemoprotein reductase] + H2O (best substrate) [Huang 2014b]; oleic acid + [reduced NADPH-hemoprotein reductase] + O2 -> 18-hydroxyoleic acid + [oxidized NADPH-hemoprotein reductase] + H2O [Huang 2014b]; palmitic acid + [reduced NADPH-hemoprotein reductase] + O2 -> 16-hydroxypalmitic acid + [oxidized NADPH-hemoprotein reductase] + H2O [Huang 2014b]
Substrates and products in Starmerella bombicola ATCC 22214: no activity with C10 to C12 fatty acids, myristic acid is a poor substrate, also no activity with hexadecane, octadecane, capric acid, lauric acid, and cis-11-eicosenoic acid. In coassays with glucosyltransferase UGTA1, UGTA1 glycosylates all hydroxyl fatty acids generated by CYP52M1. Product identification und quantification by LC-MS and GC-MS [Huang 2014b]; in coassays with glucosyltransferase UGTA1, UGTA1 glycosylates all hydroxyl fatty acids generated by CYP52E3. Product identification und quantification by LC-MS and GC-MS. CYP52E3 displays activity in the resting cell system but not in the in vitro system. No formation of 17-hydroxy linoleic acid. No activity with stearic acid, linoleic acid, alpha-linolenic acid, cis-11-eicosenoic acid, arachidonic acid, hexadecane, octadecane, capric acid, and lauric acid [Huang 2014b]; in coassays with glucosyltransferase UGTA1, UGTA1 glycosylates all hydroxyl fatty acids generated by CYP52N1 Product identification und quantification by LC-MS and GC-MS. CYP52N1 displays activity in the resting cell system but not in the in vitro system. No activity with hexadecane, octadecane, capric acid, lauric acid, and cis-11-eicosenoic acid [Huang 2014b]

Protein in Mus musculus: studied in [Hiratsuka 1996]; Cyp4a14 (O35728) [Zhang 2017]
Function in Mus musculus: physiological function (in male ddY mice, activity of lauric acid omega-hydroxylase is significantly higher than in female mice. The activity is the same in immature male and female mice, but is differentiated in the sexually mature state. In male ddY mice, orchiectomy causes a dramatic decrease in hepatic lauric acid omega-hydroxylase activity and the activity is restored by testosterone treatment. In female mice, ovariectomy and estradiol treatment have no effect on the activity, but testosterone treatment causes an increase in the activity) [Hiratsuka 1996]; physiological function (hepatic CYP4A14 expression is up-regulated in three murine models of nonalcoholic fatty liver disease. Overexpression of CYP4A14 in the livers of C57BL/6 mice results in a fatty liver phenotype with a significant increase in hepatic fatty acid translocase (FAT/CD36) expression) [Zhang 2017]
Source tissue in Mus musculus: liver [Hiratsuka 1996, Zhang 2017]
Application in Mus musculus: medicine (hepatic CYP4A14 expression is up-regulated in three murine models of nonalcoholic fatty liver disease. Overexpression of CYP4A14 in the livers of C57BL/6 mice results in a fatty liver phenotype with a significant increase in hepatic fatty acid translocase (FAT/CD36) expression. CYP4A14 gene-deficient mice fed a high-fat diet or a methionine and choline-deficient diet exhibit attenuated liver lipid accumulation and reduced hepatic FAT/CD36 expression. Hepatic inflammation and fibrosis is markedly ameliorated in methionine and choline-deficient diet-fed CYP4A14-deficient mice) [Zhang 2017]
Names used in Mus musculus: Lauric acid omega-hydroxylase [Hiratsuka 1996]; CYP4A14 [Zhang 2017]

Protein in Solanum tuberosum: B9TST1 [Bjelica 2016]
Function in Solanum tuberosum: physiological function (gene CYP86A33 complements the Arabidopsis thaliana CYP86A1 mutant, horst-1) [Bjelica 2016]
Source tissue in Solanum tuberosum: CYP86A33 is exclusively detected in actively suberizing tissues [Bjelica 2016]
Names used in Solanum tuberosum: CYP86A33 [Bjelica 2016]

References:
[Hoch 2000] Hoch, U.; Zhang, Z.; Kroetz, D.L.; Ortiz de Montellano, P.R. Structural determination of the substrate specificities and regioselectivities of the rat and human fatty acid omega-hydroxylases (2000), Arch. Biochem. Biophys., 373, 63-71.
[Hiratsuka 1996] Hiratsuka, M.; Matsuura, T.; Watanabe, E.; Sato, M.; Suzuki, Y. Sex and strain differences in constitutive expression of fatty acid omega-hydroxylase (CYP4A-related proteins) in mice (1996), J. Biochem., 119, 340-345.
[Gatica 2007] Gatica, A.; Aguilera, M.C.; Contador, D.; Loyola, G.; Pinto, C.O.; Amigo, L.; Tichauer, J.E.; Zanlungo, S.; Bronfman, M. P450 CYP2C epoxygenase and CYP4A omega-hydroxylase mediate ciprofibrate-induced PPARalpha-dependent peroxisomal proliferation (2007), J. Lipid Res., 48, 924-934.
[Huang 2014b] Huang, F.; Peter, A.; Schwab, W. Expression and characterization of CYP52 genes involved in the biosynthesis of sophorolipid and alkane metabolism from Starmerella bombicola (2014), Appl. Environ. Microbiol., 80, 766-776 .
[Bjelica 2016] Bjelica, A.; Haggitt, M.L.; Woolfson, K.N.; Lee, D.P.; Makhzoum, A.B.; Bernards, M.A. Fatty acid omega-hydroxylases from Solanum tuberosum (2016), Plant Cell Rep., 35, 2435-2448 .
[Zhang 2017] Zhang, X.; Li, S.; Zhou, Y.; Su, W.; Ruan, X.; Wang, B.; Zheng, F.; Warner, M.; Gustafsson, J.; Guan, Y. Ablation of cytochrome P450 omega-hydroxylase 4A14 gene attenuates hepatic steatosis and fibrosis (2017), Proc. Natl. Acad. Sci. USA, 114, 3181-3185 .
[Uehara 2017] Uehara, S.; Uno, Y.; Ishii, S.; Inoue, T.; Sasaki, E.; Yamazaki, H. Marmoset cytochrome P450 4A11, a novel arachidonic acid and lauric acid omega-hydroxylase expressed in liver and kidney tissues (2017), Xenobiotica, 47, 553-561 .